Curated chemical-gene interactions, Comparative Toxicogenomics Database
Organism: Homo sapiens

The compound results in increased expression of mRNA:
- HMGCS1, SCD (PMID 16324787)
- SLC2A4, SLC2A5 (PMID 16002093)

The compound results in increased expression of protein:
- HTR2C (PMID 18083778)
- PRL (PMID 15105766)

Interactions in context:
- 6-chloro-5-methyl-1-((2-(2-methylpyrid-3-yloxy)pyrid-5-yl)carbamoyl)indoline inhibits the reaction [the compound results in increased expression of HTR2C protein] (PMID 18083778)
- the compound binds to and affects the activity of HTR2C protein (PMID 18083778)
- the compound inhibits the reaction [SLC22A2 protein results in increased uptake of 4-(4-dimethylaminostyryl)-1-methylpyridinium] (PMID 21599003)
- the compound results in increased cleavage of and results in increased activity of SREBF1 protein (PMID 16324787)

Compound: Mirtazapine (MeSH D000078785)
